Enzyme class EC 1.7.1.-: Oxidoreductases > Acting on other nitrogenous compounds as donors > With NAD(+) or NADP(+) as acceptor

Members:

- EC 1.7.1.1: nitrate reductase (NADH). nitrite + NAD(+) + H2O = nitrate + NADH + H(+)
- EC 1.7.1.2: nitrate reductase [NAD(P)H]. (1) nitrite + NADP(+) + H2O = nitrate + NADPH + H(+). (2) nitrite + NAD(+) + H2O = nitrate + NADH + H(+)
- EC 1.7.1.3: nitrate reductase (NADPH). nitrite + NADP(+) + H2O = nitrate + NADPH + H(+)
- EC 1.7.1.4: nitrite reductase [NAD(P)H]. (1) NH4(+) + 3 NAD(+) + 2 H2O = nitrite + 3 NADH + 5 H(+). (2) NH4(+) + 3 NADP(+) + 2 H2O = nitrite + 3 NADPH + 5 H(+)
- EC 1.7.1.5: hyponitrite reductase. 2 hydroxylamine + 2 NAD(+) = hyponitrous acid + 2 NADH + 2 H(+)
- EC 1.7.1.6: azobenzene reductase. N,N-dimethyl-1,4-phenylenediamine + aniline + 2 NADP(+) = 4-(dimethylamino)azobenzene + 2 NADPH + 2 H(+)
- EC 1.7.1.7: GMP reductase. IMP + NH4(+) + NADP(+) = GMP + NADPH + 2 H(+)
- EC 1.7.1.8: Deleted entry
- EC 1.7.1.9: nitroquinoline-N-oxide reductase. (1) 4-(hydroxyamino)quinoline N-oxide + 2 NADP(+) + H2O = 4-nitroquinoline N-oxide + 2 NADPH + 2 H(+). (2) 4-(hydroxyamino)quinoline N-oxide + 2 NAD(+) + H2O = 4-nitroquinoline N-oxide + 2 NADH + 2 H(+)
- EC 1.7.1.10: hydroxylamine reductase (NADH). NH4(+) + NAD(+) + H2O = hydroxylamine + NADH + 2 H(+)
- EC 1.7.1.11: 4-(dimethylamino)phenylazoxybenzene reductase. 4-(dimethylamino)azobenzene + NADP(+) + H2O = 4-(dimethylamino)phenylazoxybenzene + NADPH + H(+)
- EC 1.7.1.12: N-hydroxy-2-acetamidofluorene reductase. (1) 2-acetamidofluorene + NAD(+) + H2O = N-hydroxy-2-acetamidofluorene + NADH + H(+). (2) 2-acetamidofluorene + NADP(+) + H2O = N-hydroxy-2-acetamidofluorene + NADPH + H(+)
- EC 1.7.1.13: preQ1 synthase. 7-aminomethyl-7-carbaguanine + 2 NADP(+) = 7-cyano-7-carbaguanine + 2 NADPH + 3 H(+)
- EC 1.7.1.14: nitric oxide reductase [NAD(P)(+), nitrous oxide-forming]. (1) nitrous oxide + NAD(+) + H2O = 2 nitric oxide + NADH + H(+). (2) nitrous oxide + NADP(+) + H2O = 2 nitric oxide + NADPH + H(+)
- EC 1.7.1.15: nitrite reductase (NADH). NH4(+) + 3 NAD(+) + 2 H2O = nitrite + 3 NADH + 5 H(+)
- EC 1.7.1.16: nitrobenzene nitroreductase. N-phenylhydroxylamine + 2 NADP(+) + H2O = nitrobenzene + 2 NADPH + 2 H(+)
- EC 1.7.1.17: FMN-dependent NADH-azoreductase. N,N-dimethyl-1,4-phenylenediamine + anthranilate + 2 NAD(+) = 2-(4-dimethylaminophenyl)diazenylbenzoate + 2 NADH + 2 H(+)
